PARVB (parvin, beta)
Signalling relations curated in SPIKE. Organism: Homo sapiens.

Interacts with: ILK (Y2H) [PMID 17145710, 17353931]